Pathway: UMP biosynthesis via de novo pathway
Organism: Chlorobaculum tepidum (strain ATCC 49652 / DSM 12025 / NBRC 103806 / TLS) (Chlorobium tepidum)

Class: Pyrimidine metabolism

Sub-pathway: (S)-dihydroorotate from bicarbonate
Step 1 of 3: Carbamoyl phosphate synthase small chain, gene carA (CT0066), UniProt Q8KGA2, EC 6.3.5.5
  hydrogencarbonate + L-glutamine + 2 ATP + H2O = carbamoyl phosphate + L-glutamate + 2 ADP + phosphate + 2 H(+) [RHEA:18633]
  L-glutamine + H2O = L-glutamate + NH4(+) [RHEA:15889]
  Evidence for the pathway: by sequence model
Step 2 of 3: Aspartate carbamoyltransferase catalytic subunit, gene pyrB (CT1800), UniProt Q8KBI7, EC 2.1.3.2
  carbamoyl phosphate + L-aspartate = N-carbamoyl-L-aspartate + phosphate + H(+) [RHEA:20013]
  Function: Catalyzes the condensation of carbamoyl phosphate and aspartate to form carbamoyl aspartate and inorganic phosphate, the committed step in the de novo pyrimidine nucleotide biosynthesis pathway.
  Evidence for the pathway: by sequence model
Step 3 of 3: Dihydroorotase, gene pyrC (CT1042), UniProt Q8KDK5, EC 3.5.2.3
  (S)-dihydroorotate + H2O = N-carbamoyl-L-aspartate + H(+) [RHEA:24296]
  Cofactors: Zn(2+)
  Evidence for the pathway: by sequence model
